MNXR110227: trans-2-methyl-5-isopropylhexa-2,5-dienoate-CoA ligase

Reaction: diphosphate (MNXM11) + trans-2-Methyl-5-isopropylhexa-2,5-dienoyl-CoA (MNXM1363897) + AMP (MNXM728294) = 3 H(+) (MNXM1) + ATP (MNXM3) + CoA (MNXM727276) + trans-2,6-dimethyl-5-methylenehept-2-enoic acid (MNXM739156)
Mass and charge balanced.
Compounds:
- diphosphate (MNXM11; chebi:33019), HO7P2, charge -3, SMILES [H]OP(=O)([O-])OP(=O)([O-])[O-]
- trans-2-Methyl-5-isopropylhexa-2,5-dienoyl-CoA (MNXM1363897; keggC:C11945), C31H50N7O17P3S, charge 0, SMILES C=C(C/C=C(\C)C(=O)SCCNC(=O)CCNC(=O)[C@H](O)C(C)(C)COP(=O)(O)OP(=O)(O)OC[C@H]1O[C@@H](N2C=NC3=C2N=CN=C3N)[C@H](O)[C@@H]1OP(=O)(O)O)C(C)C
- AMP (MNXM728294; chebi:456215), C10H12N5O7P, charge -2, SMILES NC1=NC=NC2=C1N=CN2[C@@H]1O[C@H](COP(=O)([O-])[O-])[C@@H](O)[C@H]1O
- H(+) (MNXM1; mnx:PROTON), H, charge 1, SMILES [H+]
- ATP (MNXM3; chebi:30616), C10H12N5O13P3, charge -4, SMILES NC1=NC=NC2=C1N=CN2[C@@H]1O[C@H](COP(=O)([O-])OP(=O)([O-])OP(=O)([O-])[O-])[C@@H](O)[C@H]1O
- CoA (MNXM727276; chebi:57287), C21H32N7O16P3S, charge -4, SMILES CC(C)(COP(=O)([O-])OP(=O)([O-])OC[C@H]1O[C@@H](N2C=NC3=C2N=CN=C3N)[C@H](O)[C@@H]1OP(=O)([O-])[O-])[C@@H](O)C(=O)NCCC(=O)NCCS
- trans-2,6-dimethyl-5-methylenehept-2-enoic acid (MNXM739156; chebi:27050), C10H16O2, charge 0, SMILES C=C(C/C=C(\C)C(=O)O)C(C)C
EC numbers: 6.2.1.-

The same reaction in each source database:
- KEGG R06410 (trans-2-methyl-5-isopropylhexa-2,5-dienoate-CoA ligase): trans-2-Methyl-5-isopropylhexa-2,5-dienoic acid + ATP + CoA <=> trans-2-Methyl-5-isopropylhexa-2,5-dienoyl-CoA + AMP + Diphosphate
- ModelSEED rxn11669 (trans-2-Methyl-5-isopropylhexa-2,5-dienoate-CoA ligase; R06410): ATP + CoA + trans-2-Methyl-5-isopropylhexa-2,5-dienoic acid = PPi + AMP + H+ + trans-2-Methyl-5-isopropylhexa-2,5-dienoyl-CoA
